Metaldehyde: biotransformation pathway (enviPath, EAWAG-SOIL)

The aerobic metabolism of metaldehyde is suggested to occur via microbial and/or chemical degradation building mainly CO2 (74.3% AR after 365 days). Two minor metabolites, acetaldehyde and paraldehyde, were identified with accounts of ≤ %5 AR, whereas acetaldehyde reached its maximum level on day 273. The non-extractable residues increased during the incubation period from a mean of 0.5% AR to a mean of 17.1% AR. More than 98% of the 14C-activity observed in the potassium trap (74.4% AR) was indicated to be 14CO2. The 14C-activity observed in the ethylene glycol trap (11% AR) was identified for the most part as metaldehyde, furthermore higher molecular weight materials were found which could not be identified by GC/MS due to the insufficient mass. These observed nonidentified 14C-volatile degradates seem that volatilization from soil may afford a mechanism for loss of residues from soil.